Caption: In vitro framework converting C1 feedstocks to isobutyraldehyde and other chemicals. A Design of the cell-free system converting CO2 to isobutyraldehyde. The proposed in vitro pathway for isobutyraldehyde production was assembled using two parts. The first one converting CO2 to D-glyceraldehyde-3-phosphate (GAP) was generated based on the first two modules of ASAP [] and was indicated in grey color. The second one converting 3-phosphoglycerate to isobutyraldehyde was indicated in pink color. Metabolite: Dihydroxyacetone (DHA); Dihydroxyacetone phosphate (DHAP); Glyceraldehyde-3-phosphate (GAP); 1,3-Biphosphoglycerate (1,3PG); 3-Phosphoglycerate (3PG); 2-Phosphoglycerate (2PG); Phosphoenolpyruvate (PEP); 2-acetolactate (2-AL); 2,3-Dihydroxy-isovalerate (DHKIV); 2-Ketoisovalerate (KIV); Isobutyraldehyde (IBAL). Enzymes: alcohol oxidase (aox); formolase (fls); dihydroxyacetone kinase (dak); triosephosphate isomerase (tpi). B Cell-free framework for producing a wide array of chemicals. Similar to the in vitro system of isobutyraldehyde, cell lysates with pathway-specific enzymes or the designed cell-free protein synthesis (CFPS) system can be employed for production of various chemicals by assembling with the first two modules of ASAP
Paper: Toward bioproduction of oxo chemicals from C1 feedstocks using isobutyraldehyde as an example. Liwei Guo, et al. Biotechnol Biofuels Bioprod. 2022;15:80. PMC9361566, F4
Pathway figure: Toward bioproduction of oxo chemicals from C1 feedstocks using isobutyraldehyde as an example
